Malonyl-CoA biosynthesis in Atropa belladonna (Belladonna) (Deadly nightshade)

Class: Lipid metabolism

Sub-pathway: malonyl-CoA from acetyl-CoA
Step 1 of 1: Acetyl-coenzyme A carboxylase carboxyl transferase subunit beta, chloroplastic, gene accD, UniProt Q8S8W7, EC 2.1.3.15
  N(6)-carboxybiotinyl-L-lysyl-[protein] + acetyl-CoA = N(6)-biotinyl-L-lysyl-[protein] + malonyl-CoA [RHEA:54728]
  Cofactors: Zn(2+)
  Location: Plastid, chloroplast stroma
  Evidence for the pathway: by sequence model
